A biochemical reaction

Equation:
Amino acid <=> Homoamino acid

Compounds:
  Amino acid (C00045, C2H4NO2R)
  Homoamino acid (C17266, C3H6NO2R)

Name of this reaction: chain-elongation cycle
KEGG reaction R08792

Comment:
  multi-step reaction (see R08679+R08680+R08681+R08682+R08683)
  incomplete reaction
  general reaction
